Kinetic measurements of one enzymatic reaction
Pseudomonas putida: 4-hydroxyproline epimerase (EC 5.1.1.8), Pput_1285 (A5VZY6). Source: Prediction and characterization of enzymatic activities guided by sequence similarity and genome neighborhood networks (PMID 24980702).
  - forward direction; recombinant; pH 8, 25 °C; kcat/Km(L-Proline) 14 M^-1 s^-1, Km(L-Proline) 0.2 ± 0.02 M, kcat 2.8 ± 0.1 s^-1
Trypanosoma cruzi: proline racemase (EC 5.1.1.4), PA45-A (Q4DA80). Source: Biochemical characterization of proline racemases from the human protozoan parasite Trypanosoma cruzi and definition of putative protein signatures (PMID 12735293).
  - forward direction; tissue epimastigote; rate law Michaelis-Menten; recombinant; pH 6, 37 °C; concentration(unknown compound) 1.25e-07 M, Km(L-Proline) 0.029 M, Vmax 5.3e-05 mol/s, concentration(L-Proline) 0.005 to 0.16 M
  - forward direction; tissue epimastigote; inhibited by Pyrrole-2-carboxylate; rate law Competitive inhibition; recombinant; pH 6, 37 °C; concentration(Pyrrole-2-carboxylate) 6.7e-06 to 0.006 M, concentration(unknown compound) 1.25e-07 M, Ki(Pyrrole-2-carboxylate) 5.7e-06 M, concentration(L-Proline) 0.02 to 0.16 M
Trypanosoma cruzi: proline racemase (EC 5.1.1.4), PA45-B (Q868H8). Source: Biochemical characterization of proline racemases from the human protozoan parasite Trypanosoma cruzi and definition of putative protein signatures (PMID 12735293).
  - forward direction; tissue epimastigote; rate law Michaelis-Menten; recombinant; pH 6, 37 °C; concentration(unknown compound) 1.25e-07 M, concentration(L-Proline) 0.005 to 0.16 M, Vmax 0.0002 mol/s, Km(L-Proline) 0.075 M
  - forward direction; tissue epimastigote; inhibited by Pyrrole-2-carboxylate; rate law Competitive inhibition; recombinant; pH 6, 37 °C; concentration(L-Proline) 0.02 to 0.16 M, concentration(unknown compound) 1.25e-07 M, concentration(Pyrrole-2-carboxylate) 6.7e-06 to 0.006 M, Ki(Pyrrole-2-carboxylate) 3.6e-06 M

Reaction: L-Proline <-> D-Proline (SABIO-RK)